SDHAF4: pathway-derived functional interactions
Reactome functional interaction network. Organism: Homo sapiens.

- SDHAF4 acts on [catalysis, same complex, shared input] SDHA.
- SDHAF4 acts on [catalysis, shared input] SDHAF1, SDHAF3, SDHB.